RHEA:54388: 1-tetradecanoyl-2-(9Z,12Z-octadecadienoyl)-sn-glycero-3-phosphocholine + H2O = 2-(9Z,12Z-octadecadienoyl)-sn-glycero-3-phosphocholine + tetradecanoate + H(+)

Left side:
- 1-tetradecanoyl-2-(9Z,12Z-octadecadienoyl)-sn-glycero-3-phosphocholine [1-tetradecanoyl-2-[(9Z,12Z)-octadecadienoyl]-sn-glycero-3-phosphocholine]: CHEBI:86094; formula C40H76NO8P, charge 0; SMILES CCCCC/C=C\C/C=C\CCCCCCCC(=O)O[C@H](COC(=O)CCCCCCCCCCCCC)COP(=O)([O-])OCC[N+](C)(C)C
- H2O [water]: CHEBI:15377; formula H2O, charge 0; SMILES O
Right side:
- 2-(9Z,12Z-octadecadienoyl)-sn-glycero-3-phosphocholine [2-linoleoyl-sn-glycero-3-phosphocholine]: CHEBI:76084; formula C26H50NO7P, charge 0; SMILES CCCCC/C=C\C/C=C\CCCCCCCC(=O)O[C@H](CO)COP(=O)([O-])OCC[N+](C)(C)C
- tetradecanoate: CHEBI:30807; formula C14H27O2, charge -1; SMILES CCCCCCCCCCCCCC(=O)[O-]
- H(+) [hydron]: CHEBI:15378; formula H, charge 1; SMILES [H+]
Reaction SMILES (left to right): CCCCC/C=C\C/C=C\CCCCCCCC(=O)O[C@H](COC(=O)CCCCCCCCCCCCC)COP(=O)([O-])OCC[N+](C)(C)C.[H]O[H]>>CCCCC/C=C\C/C=C\CCCCCCCC(=O)O[C@H](CO)COP(=O)([O-])OCC[N+](C)(C)C.CCCCCCCCCCCCCC(=O)[O-].[H+]
Status: approved, chemically balanced.

Enzymes curated in Swiss-Prot (3 proteins, 3 organisms):
- Mus musculus (Mouse): Abhd3, Phospholipase ABHD3 (Q91ZH7; physiological direction left-to-right; experimental; PMID:21926997)
- Bos taurus (Bovine): ABHD3, Phospholipase ABHD3 (Q0VC00; physiological direction left-to-right; by similarity)
- Homo sapiens (Human): ABHD3, Phospholipase ABHD3 (Q8WU67; physiological direction left-to-right; by similarity)

Literature: PMID:21926997
